MNXR151981: taxifolin,[reduced NADPH---hemoprotein reductase]:oxygen oxidoreductase

Reaction: (2R,3R)-dihydroquercetin (MNXM1370060) + [Reduced NADPH---hemoprotein reductase] (MNXM728239) + O2 (MNXM735438) = [Oxidized NADPH---hemoprotein reductase] (MNXM729103) + (2R,3R)-dihydromyricetin (MNXM733711) + H2O (WATER)
Not balanced or not checked.
EC numbers: 1.14.14.81 (flavonoid 3',5'-hydroxylase)

The same reaction in each source database:
- KEGG R03639 (taxifolin,[reduced NADPH---hemoprotein reductase]:oxygen oxidoreductase): Taxifolin + [Reduced NADPH---hemoprotein reductase] + Oxygen <=> Dihydromyricetin + [Oxidized NADPH---hemoprotein reductase] + H2O
